Strategies for the modulation of OsTOC1 transcriptional activity for rice breeding
Transcriptional activation and repression in the plant circadian clock: Revisiting core oscillator feedback loops and output pathways. Jing Li, et al. Plant Commun. 2025 Aug 11;6(8). PMC12365851, F6

Strategies for the modulation of OsTOC1 transcriptional activity for rice breeding.(A) The transcriptional activity of core clock components is influenced by multiple factors, including histone modification–driven chromatin remodeling, dynamic binding of clock components to promoter regions, pre-mRNA alternative splicing, post-translational modifications (e.g., phosphorylation and ubiquitination), and protein–cofactor interactions. The thick arrows indicate the steps in each pathway.(B) OsTOC1 transcriptional activity can be modulated through precision breeding strategies, including domestication and allele screening. Furthermore, integration of artificial intelligence–driven algorithms with CRISPR-Cas9 biotechnology enables nucleotide sequence optimization for precise engineering of genetic elements to improve OsTOC1 transcriptional regulation.(C) TOC1 expression can be regulated through two biotechnological strategies: promoter substitution via genetic engineering and transcript suppression via RNA interference (RNAi).(D)OsTOC1 overexpression lengthens the circadian period, whereas Ostoc1 mutants exhibit shortened periods with reduced amplitude. OsTOC1 activates OsIAA27 and OsTGAL3b in a dose-dependent manner, potentially promoting rice growth and pathogen resistance. It may also indirectly integrate sugar and strigolactone signaling via OsCCA1 to modulate plant architecture, including tiller number. Therefore, OsTOC1 not only sustains circadian oscillations but also regulates agronomic traits. Consequently, the identification of OsTOC1 variants with optimal activity supports the improvement of rice breeding strategies

Candidate Homo sapiens genes, from OCR of the figure and alias matching: ADCY1, ADCY2, ADCY3, ADCY4, ADCY5, ADCY6, ADCY7, ADCY8, ADCY9, ADCY10, ACACA, SCPEP1, APP, AAAS, AAA1, PSMA1, PSMA2, PSMA3, PSMA4, PSMA5, PSMA6, PSMA7, PSMA8, PSMB1, PSMB10, PSMB2, PSMB3, PSMB4, PSMB5, PSMB6, PSMB7, PSMB8, PSMB9, PSMC1, PSMC2, PSMC3, PSMC4, PSMC5, PSMC6, PSMD1, PSMD10, PSMD11, PSMD12, PSMD13, PSMD14, PSMD2, PSMD3, PSMD4, PSMD5, PSMD6, PSMD7, PSMD8, PSMD9, PSME1, PSME2, PSME3, PSMF1, SEM1, USP5
